CXXC4 (CXXC finger protein 4)
Homo sapiens, CollecTRI2

Regulator class: DNA-binding transcription factor
Content: signed links from curated resources and from text mining of abstracts (ExTRI2); counts in brackets are statements of an increase or a decrease

Activated targets (1):
- GDF15 (growth differentiation factor 15): ExTRI2 (3 up, 0 down); PMID 29262584

Repressed targets (6):
- CCND1 (cyclin D1): ExTRI2; PMID 31911277
- CD274 (CD274 molecule): ExTRI2; PMID 33230461
- CTNNB1 (catenin beta 1): ExTRI2 (0 up, 2 down); PMID 33033513, 11113207, 25064842
- FOXL2 (forkhead box L2): ExTRI2; PMID 22544055
- MYC (MYC proto-oncogene, bHLH transcription factor): ExTRI2; PMID 31911277, 33033513
- TET2 (tet methylcytosine dioxygenase 2): ExTRI2 (0 up, 2 down); PMID 23563267

Targets with no sign in the literature, given a negative sign by the database's default rules (3):
- EZH2 (enhancer of zeste 2 polycomb repressive complex 2 subunit): ExTRI2; PMID 33033513
- MIR100HG (mir-100-let-7a-2-mir-125b-1 cluster host gene): ExTRI2; PMID 32715641
- SOX2 (SRY-box transcription factor 2): ExTRI2; PMID 33033513
